Caption: Manually linked metabolic pathway map based on the KEGG database involving glycerophospholipid metabolism, tryptophan metabolism, arachidonic acid metabolism, and phenylalanine, tyrosine, and tryptophan biosynthesis metabolism. Beneath each metabolite, red represents HF versus CT group and green represents HF4H versus HF group. The up arrows showed the metabolites were up-regulated and the down arrows showed the metabolites were down-regulated. Horizontal lines showed no significant difference in metabolites.
Paper: Serum Metabolomics Analysis for Biomarkers of Lactobacillus plantarum FRT4 in High-Fat Diet-Induced Obese Mice. Hongying Cai, et al. Foods. 2022 Jan;11(2):184. PMC8774460, F5
Pathway figure: Serum Metabolomics Analysis for Biomarkers of Lactobacillus plantarum FRT4 in High-Fat Diet-Induced Obese Mice
